Curated chemical-gene interactions, Comparative Toxicogenomics Database
Organism: organism not stated

The compound results in decreased activity of protein:
- ACHE (PMID 21251949)

Compound: Fenitrothion (MeSH D005278)
